Possible Homo sapiens genes, matched automatically to the figure's text: HMGB1, CALR, HSPA4, HSP90AA1, CXCL8, CXCL10, IL6, IFNB1, TNF, IL17A, IFNG, IL12A, IL12B, IL23A

Caption: Protein signaling pathway involving both DAMPs and selected cytokines in ICD modulation. ICD inducer triggers HMGB1 secretion, CALR surface exposure, HSPA4/HSP90AA1 surface exposure and secretion, and inflammatory cytokine secretion from dying cancer cells or damaged cells. Subsequently, HSPA4/HSP90AA1 and inflammatory cytokines can activate both NK and DC cells. NK cells secrete INFG and TNF to activate Th1 and Th17 to secrete IFNG and IL17A, respectively. Moreover, DC cells secrete IL12A and IL12B to activate Th1 cells and secrete IL6 and IL23A to activate CTL cells for IFNG secretion
Paper: The modulation of immune cell death in connection to microRNAs and natural products. Ya-Ting Chuang, et al. Front Immunol. 2024;15(NA). PMC11695430, F1
Pathway figure: Protein signaling pathway involving both DAMPs and selected cytokines in ICD modulation
